MIBiG BGC0001912: (2S,6R)-diamino-(5R,7)-dihydroxy-heptanoic acid

Organism: Streptomyces sp. SANK 60404 (NCBI taxon 1213862)
Biosynthetic class: NRPS, Type I
Locus: LC072720.1, positions 1-33565
Annotation: completeness unknown, quality questionable, entry retired (Duplicate of BGC0001818).

Compounds
- (2S,6R)-diamino-(5R,7)-dihydroxy-heptanoic acid

Assembly line
Modules named Unk have no recorded position, so they may be out of order or listed twice.
Module Unk01 on vzb7 (NRPS type1): adenylation selecting (2S,6R)-diamino-(5R,7)-dihydroxy-heptanoic acid [Sequence-based prediction; Structure-based inference; Knock-out studies]
Module Unk02 on vzb15 (NRPS type1): adenylation selecting valine [Sequence-based prediction; Structure-based inference]

Genes, in cluster order
- vzb0 (BAV57436.1): putative membrane protein
- vzb1 (BAV57437.1): MerR-family transcriptional regulator. predicted role: regulatory
- vzb2 (BAV57438.1): putative ligase/carboxylase. predicted role: biosynthetic, additional
- vzb3 (BAV57439.1): branched-chain amino acid transporter
- vzb4 (BAV57440.1): branched-chain amino acid transporter
- vzb5 (BAV57441.1): acyl-CoA dehydrogenase. predicted role: biosynthetic, additional; domains Acyl-CoA_dh_N, Acyl-CoA_dh_1
- vzb6 (BAV57442.1): pimeloyl-CoA dehydrogenase. predicted role: biosynthetic, additional; domains Acyl-CoA_dh_N, Acyl-CoA_dh_M, Acyl-CoA_dh_1
- vzb7 (BAV57443.1): NRPS (C-A-PCP-TE). predicted role: biosynthetic; domain order Condensation_LCL - AMP-binding - PCP - Thioesterase
- vzb8 (BAV57444.1): PCP domain protein. predicted role: biosynthetic, additional; domain order PP-binding
- vzb9 (BAV57445.1): Glutamine--scyllo-inositol transaminase. predicted role: biosynthetic, additional; domains DegT_DnrJ_EryC1
- vzb10 (BAV57446.1): hypothetical protein
- vzb11 (BAV57447.1): hypothetical protein
- vzb12 (BAV57448.1): GCN5-related N-acetyltransferase
- vzb13 (BAV57449.1): peptidase M20. predicted role: biosynthetic, additional
- vzb14 (BAV57450.1): thioesterase. predicted role: biosynthetic, additional; domain order Thioesterase
- vzb15 (BAV57451.1): NRPS (A-PCP). predicted role: biosynthetic; domain order AMP-binding - PCP
- vzb16 (BAV57452.1): MbtH. predicted role: biosynthetic, additional
- vzb17 (BAV57453.1): LuxR family transcriptional regulator. predicted role: regulatory
- vzb18 (BAV57454.1): sulfate adenylyltransferase. predicted role: biosynthetic, additional
- vzb19 (BAV57455.1): sulfate adenylyltransferase
- vzb20 (BAV57456.1): adenylylsulfate kinase
- vzb21 (BAV57457.1): hypothetical protein
- vzb22 (BAV57458.1): LysW
- vzb23 (BAV57459.1): LysX. predicted role: biosynthetic, additional; domains RimK
- vzb24 (BAV57460.1): LysY. predicted role: biosynthetic, additional
- vzb25 (BAV57461.1): LysZ. predicted role: biosynthetic, additional
- vzb26 (BAV57462.1): LysK. predicted role: biosynthetic, additional
- vzb27 (BAV57463.1): Transketolase N-terminal domain protein. predicted role: biosynthetic, additional
- vzb28 (BAV57464.1): Transketolase C-terminal domain protein. predicted role: biosynthetic, additional
- vzb29 (BAV57465.1): transcriptional regulator
- vzb30 (BAV57466.1): hypothetical protein
- vzb31 (BAV57467.1): aldehyde dehydrogenase. predicted role: biosynthetic, additional
- vzb32 (BAV57468.1): helix-turn-helix domain protein

References: PMID 28288097

See also: BGC0001818